enasidenib
Rattus norvegicus, Comparative Toxicogenomics Database, MeSH C000605269

Effects on cell and tissue processes:
- enasidenib affects regulation of cellular response to drug, in Microsomes, Liver (PMID 38401715)
- [enasidenib affects regulation of cellular response to drug] which results in decreased metabolism of Ticagrelor, in Microsomes, Liver (PMID 38401715)
- [[enasidenib affects regulation of cellular response to drug] which results in decreased metabolism of Ticagrelor] which results in decreased abundance of AR C124910XX, in Microsomes, Liver (PMID 38401715)
